MNXR107876: 6-oxocineole,NADPH:oxygen oxidoreductase

Reaction: 6-oxocineole (MNXM1995) + H(+) (MNXM1) + O2 (MNXM735438) + NADPH (MNXM738702) = 1,6,6-trimethyl-2,7-dioxabicyclo[3.2.2]nonan-3-one (MNXM2762) + NADP(+) (MNXM5) + H2O (WATER)
Mass and charge balanced.
Compounds:
- 6-oxocineole (MNXM1995; chebi:16123), C10H16O2, charge 0, SMILES CC1(C)O[C@]2(C)CC[C@H]1CC2=O
- H(+) (MNXM1; mnx:PROTON), H, charge 1, SMILES [H+]
- O2 (MNXM735438; chebi:15379), O2, charge 0, SMILES O=O
- NADPH (MNXM738702; chebi:57783), C21H26N7O17P3, charge -4, SMILES NC(=O)C1=CN([C@@H]2O[C@H](COP(=O)([O-])OP(=O)([O-])OC[C@H]3O[C@@H](N4C=NC5=C4N=CN=C5N)[C@H](OP(=O)([O-])[O-])[C@@H]3O)[C@@H](O)[C@H]2O)C=CC1
- 1,6,6-trimethyl-2,7-dioxabicyclo[3.2.2]nonan-3-one (MNXM2762; chebi:29064), C10H16O3, charge 0, SMILES CC12CCC(CC(=O)O1)C(C)(C)O2
- NADP(+) (MNXM5; chebi:58349), C21H25N7O17P3, charge -3, SMILES NC(=O)C1=CC=C[N+]([C@@H]2O[C@H](COP(=O)([O-])OP(=O)([O-])OC[C@H]3O[C@@H](N4C=NC5=C4N=CN=C5N)[C@H](OP(=O)([O-])[O-])[C@@H]3O)[C@@H](O)[C@H]2O)=C1
- H2O (WATER; mnx:WATER), H2O, charge 0, SMILES [H]O[H]
EC numbers: 1.14.13.51 (6-oxocineole dehydrogenase)

The same reaction in each source database:
- KEGG R02995 (6-oxocineole,NADPH:oxygen oxidoreductase): 6-Oxocineole + Oxygen + NADPH + H+ <=> 1,6,6-Trimethyl-2,7-dioxabicyclo[3.2.2]nonan-3-one + NADP+ + H2O
- MetaCyc 6-OXOCINEOLE-DEHYDROGENASE-RXN: 6-oxo-1,8-cineole + dioxygen + NADPH + H+ => 1,6,6-trimethyl-2,7-dioxobicyclo-(3,2,2)nonan-3-one + H2O + NADP+
- Rhea 24324: 6-oxocineole + NADPH + O2 + H(+) = 1,6,6-trimethyl-2,7-dioxabicyclo[3.2.2]nonan-3-one + NADP(+) + H2O
- ModelSEED rxn02148 (6-Oxocineole,NADPH:oxygen oxidoreductase; 6-oxocineole dehydrogenase; 6-oxocineole oxygenase; 6-oxocineole,NADPH:oxygen oxidoreductase; R02995): NADPH + O2 + H+ + 6-Oxocineole = H2O + NADP + 1,6,6-Trimethyl-2,7-dioxabicyclo[3.2.2]nonan-3-one
